hsa-miR-6075
Homo sapiens, miRTarBase

Content: experimentally tested microRNA to target interactions; genes are those of the organism named

Weak evidence from HITS-CLIP, PMID 19536157 (1):
- LTBP2 (latent transforming growth factor beta binding protein 2)

Weak evidence from HITS-CLIP, PMID 23313552 (1):
MRPL37

Weak evidence from HITS-CLIP, PMID 23824327 (6):
PEX26, HS3ST1, SWSAP1, SLC12A5, XRCC3, KIR3DX1

Weak evidence from PAR-CLIP, PMID 20371350 (1):
GATAD2B

Weak evidence from PAR-CLIP, PMID 23446348 (1):
KCNMB1

Weak evidence from PAR-CLIP, PMID 23592263 (5):
BTG2, H4C14, H4C15, KIF2C, PPM1F

Weak evidence from PAR-CLIP, PMID 23708386 (1):
- IGF2BP1 (insulin like growth factor 2 mRNA binding protein 1)

Weak evidence from PAR-CLIP, PMID 26701625 (3):
CAPNS1, CHPF, FIBCD1

Weak evidence from PAR-CLIP, PMID 27292025 (4):
- CANT1 (calcium activated nucleotidase 1)
- MCRIP2 (MAPK regulated corepressor interacting protein 2)
- NDEL1 (nudE neurodevelopment protein 1 like 1)
- TMBIM6 (transmembrane BAX inhibitor motif containing 6)
